3,5-dimethoxystilbene
Homo sapiens, Comparative Toxicogenomics Database, MeSH C000613490

Effects on cell and tissue processes:
- 3,5-dimethoxystilbene inhibits the reaction [alanyl-tyrosyl-prolyl-glycyl-lysyl-phenylalanine results in increased platelet aggregation], in Blood Platelets (PMID 35288162)
